yW-86 (cpd36145) in ModelSEED biochemistry

formula C17H20N6O13P2R2, charge -2; SMILES *OP(=O)([O-])OC[C@H]1O[C@@H](n2cnc3c(=O)n4c(CC[C@H]([NH3+])C(=O)[O-])c(C)[nH]c4nc32)[C@H](O)[C@@H]1OP(=O)([O-])O*

Synonyms: 4-demethyl-7-(3-amino-3-carboxypropyl)wyosine37 in tRNAPhe; 7-[(3S)-3-amino-3-carboxypropyl]-4-demethylwyosine37 in tRNAPhe; yW86 in tRNAPhe

MetaCyc yW-86

Formed in:
- S-Adenosyl-L-methionine + tRNAPhe-Containing-4-demethylwyosine-37 <=> H+ + 5-Methylthioadenosine + yW-86 (rxn41369, EC 2.5.1.114)
Consumed in:
- S-Adenosyl-L-methionine + yW-86 <=> S-Adenosyl-homocysteine + H+ + yW-72 (rxn46873, EC 2.1.1.282)